Critical role of m6A modification in Th2-driven allergic responses
Regulation of m6A modifications in Th2-driven allergic responses: impact on responses and therapeutic potential. Meng Wang, et al. Cell Biol Toxicol. 2026 Mar 30;42(1). PMC13158254, F2

Critical role of m6A modification in Th2-driven allergic responses. Modification of m6A is vital for regulating immune cell growth, differentiation, polarization, migration, and activation in Th2-driven allergic responses. Downregulating m6A modification induces DCs maturation, activates M2 macrophages, and modulates epithelial barrier function, facilitating innate immune responses. Moreover, m6A modification serves as a key regulatory mechanism across diverse T-cell subsets, modulating the functional properties of distinct T-cell populations and influencing the expression of genes involved in naïve T-cell differentiation pathways. In downstream cells of the Th2-driven allergic responses, m6A RNA modification is indispensable for mast cell activation and functional regulation, as well as eosinophil infiltration

Possible Homo sapiens genes, matched automatically to the figure's text: STAT1, CXCL2, SLC16A1, METTL3, CD80, YTHDF1, GPX4, TNF, ALKBH5, METTL14, CD40, TIRAP, NFKBIA, TLR4, CD4, YTHDF3, SOCS1, HNRNPC
